Pathway figure: Exploiting microalgal diversity for sterol production
Paper: Exploiting microalgal diversity for sterol production. Omnia H. Abdelkarim, et al. Front Plant Sci. 2025;16(NA). PMC12256458, F4

Caption: A simplified illustration of sterol biosynthesis pathways in microalgae
